neuropeptide S
Type: peptide

Targets:
- NPS receptor [NPSR1] (agonist, full agonist; pEC50 7.3; human; PMID 34433639)
- NPS receptor [NPSR1] (agonist, full agonist; pEC50 8.0; human; PMID 15312648)